L-proline biosynthesis in Thermosynechococcus vestitus (strain NIES-2133 / IAM M-273 / BP-1)

Class: Amino-acid biosynthesis

Sub-pathway: L-glutamate 5-semialdehyde from L-glutamate
Step 1 of 2: Glutamate 5-kinase, gene proB (tll2118), UniProt Q8DH42, EC 2.7.2.11
  L-glutamate + ATP = L-glutamyl 5-phosphate + ADP [RHEA:14877]
  Location: Cytoplasm
  Evidence for the pathway: by sequence model
Step 2 of 2: Gamma-glutamyl phosphate reductase, gene proA (tlr0764), UniProt Q8DKU1, EC 1.2.1.41
  L-glutamate 5-semialdehyde + phosphate + NADP(+) = L-glutamyl 5-phosphate + NADPH + H(+) [RHEA:19541]
  Location: Cytoplasm
  Function: Catalyzes the NADPH-dependent reduction of L-glutamate 5-phosphate into L-glutamate 5-semialdehyde and phosphate. The product spontaneously undergoes cyclization to form 1-pyrroline-5-carboxylate.
  Evidence for the pathway: by sequence model
